Gpaa1, glycosylphosphatidylinositol anchor attachment 1 (Rattus norvegicus)
============================================================

Lipid-related gene in the LIPID MAPS Proteome Database (LMP013184). Gene ID 300046. UniProt Q6AYM8.

Alternate names: glycosylphosphatidylinositol anchor attachment 1 protein; anchor attachment protein 1; GPI anchor attachment protein 1; glycosylphosphatidylinositol anchor attachment 1 (GPAA1); glycosylphosphatidylinositol anchor attachment protein 1 homolog;
Map Location: 7q34
KEGG pathways: Glycosylphosphatidylinositol(GPI)-anchor biosynthesis; Metabolic pathways
Reactome pathways: Attachment of GPI anchor to uPAR; Metabolism of proteins; Post-translational modification: synthesis of GPI-anchored proteins; Post-translational protein modification
GO function: GPI anchor binding (IEA); GPI-anchor transamidase activity (TAS)
GO process: GPI anchor biosynthetic process (TAS)
GO component: GPI-anchor transamidase complex (TAS); integral component of membrane (IDA)
Domains: Gaa1-like, GPI transamidase component; Glycosylphosphatidylinositol:protein transamidase complex, GAA1 component